Organism: Shewanella amazonensis (strain ATCC BAA-1098 / SB2B)

Member: 4-hydroxybenzoate octaprenyltransferase, gene ubiA (Sama_0420), UniProt A1S2M4, EC 2.5.1.39
  all-trans-octaprenyl diphosphate + 4-hydroxybenzoate = 4-hydroxy-3-(all-trans-octaprenyl)benzoate + diphosphate [RHEA:27782]
  Cofactors: Mg(2+)
  Location: Cell inner membrane; Multi-pass membrane protein
  Function: Catalyzes the prenylation of para-hydroxybenzoate (PHB) with an all-trans polyprenyl group. Mediates the second step in the final reaction sequence of ubiquinone-8 (UQ-8) biosynthesis, which is the condensation of the polyisoprenoid side chain with PHB, generating the first membrane-bound Q intermediate 3-octaprenyl-4-hydroxybenzoate.
  Evidence for the pathway: by sequence model
Member: Probable chorismate pyruvate-lyase, gene ubiC (Sama_3623), UniProt A1SBR9, EC 4.1.3.40
  chorismate = 4-hydroxybenzoate + pyruvate [RHEA:16505]
  Location: Cytoplasm
  Function: Removes the pyruvyl group from chorismate, with concomitant aromatization of the ring, to provide 4-hydroxybenzoate (4HB) for the ubiquinone pathway.
  Evidence for the pathway: by sequence model
Member: 3-octaprenyl-4-hydroxybenzoate carboxy-lyase, gene ubiD (Sama_0426), UniProt A1S2N0, EC 4.1.1.98
  a 4-hydroxy-3-(all-trans-polyprenyl)benzoate + H(+) = a 2-(all-trans-polyprenyl)phenol + CO2 [RHEA:41680]
  Cofactors: prenylated FMN, Mn(2+)
  Location: Cell membrane; Peripheral membrane protein
  Function: Catalyzes the decarboxylation of 3-octaprenyl-4-hydroxy benzoate to 2-octaprenylphenol, an intermediate step in ubiquinone biosynthesis.
  Evidence for the pathway: by sequence model
Member: Ubiquinone/menaquinone biosynthesis C-methyltransferase UbiE, gene ubiE (Sama_3202), UniProt A1SAJ8, EC 2.1.1.163, 2.1.1.201
  a 2-demethylmenaquinol + S-adenosyl-L-methionine = a menaquinol + S-adenosyl-L-homocysteine + H(+) [RHEA:42640]
  a 2-methoxy-6-(all-trans-polyprenyl)benzene-1,4-diol + S-adenosyl-L-methionine = a 5-methoxy-2-methyl-3-(all-trans-polyprenyl)benzene-1,4-diol + S-adenosyl-L-homocysteine + H(+) [RHEA:28286]
  Evidence for the pathway: by sequence model
Member: Ubiquinone biosynthesis O-methyltransferase, gene ubiG (Sama_1730), UniProt A1S6C9, EC 2.1.1.222, 2.1.1.64
  a 3-demethylubiquinol + S-adenosyl-L-methionine = a ubiquinol + S-adenosyl-L-homocysteine + H(+) [RHEA:44380]
  a 3-(all-trans-polyprenyl)benzene-1,2-diol + S-adenosyl-L-methionine = a 2-methoxy-6-(all-trans-polyprenyl)phenol + S-adenosyl-L-homocysteine + H(+) [RHEA:31411]
  Function: O-methyltransferase that catalyzes the 2 O-methylation steps in the ubiquinone biosynthetic pathway.
  Evidence for the pathway: by sequence model
Regulator: Probable protein kinase UbiB, gene ubiB (Sama_3204), UniProt A1SAK0, EC 2.7.-.-
  Location: Cell inner membrane; Multi-pass membrane protein
  Function: Is probably a protein kinase regulator of UbiI activity which is involved in aerobic coenzyme Q (ubiquinone) biosynthesis.

Pathway: ubiquinone biosynthesis (cofactor biosynthesis) in Shewanella amazonensis (strain ATCC BAA-1098 / SB2B).
